Mfn2 (MGI:MGI:2442230)
GO-CAM causal activity model. Organism: Mus musculus.

Annotated activities:
- Mfn2 acts causally upstream of or within mitochondrial fusion [PMID 12527753]
- Mfn2 acts causally upstream of or within protein localization to phagophore assembly site [GO_REF:0000008]
- Mfn2 acts causally upstream of or within blastocyst formation (results in formation of anatomical entity embryo) [PMID 16083859]
- Mfn2 acts causally upstream of or within mitochondrial fusion (occurs in fibroblast) [PMID 22493254]
- Mfn2 acts causally upstream of or within camera-type eye morphogenesis [PMID 16104381]
- Mfn2 has protein binding; input Bcl2l1 [PMID 20671748]
- Mfn2 has protein binding; input Mfn1 [PMID 12527753]
- Mfn2 has protein binding; input Bax [PMID 20671748]
- Mfn2 has protein binding; input Mfn2 [PMID 12527753]
Other statements:
- Mfn2 (located in microtubule cytoskeleton (part of 2-cell stage embryo; part of early embryonic cell (metazoa))) [PMID 16083859]
- Mfn2 (located in microtubule cytoskeleton (part of compacted morula; part of early embryonic cell (metazoa))) [PMID 16083859]
- Mfn2 (located in microtubule cytoskeleton (part of early embryonic cell (metazoa); part of 1-cell stage embryo)) [PMID 16083859]
- Mfn2 (located in microtubule cytoskeleton (part of early embryonic cell (metazoa); part of 4-8 cell stage embryo)) [PMID 16083859]
- Mfn2 (located in microtubule cytoskeleton (part of embryo; part of early embryonic cell (metazoa))) [PMID 16083859]
- Mfn2 (located in microtubule cytoskeleton (part of oocyte; part of germ cell of ovary)) [PMID 16083859]
- Mfn2 (located in mitochondrion) [PMID 20671748]